# NrdR regulon

Organism: Bradyrhizobium sp. BTAi1
Source: RegPrecise 3
Regulator type: Transcription factor
Regulation mode: repressor
Size: 1 genes in 1 operons
Method: comparative genomics reconstruction; positions are relative to the first gene's start codon

Regulated operons:
- nrdJ. Sites: CCCCCATATTTAGTGT at -546 (score 4.9); CCACTAGATGTGGGGG at -320 (score 4.6). Genes: nrdJ (BBta_4237): Ribonucleotide reductase of class II (coenzyme B12-dependent) (EC 1.17.4.1).

Biological process: Deoxyribonucleotide biosynthesis
Effector: Deoxyribonucleotides
Regulator family: NrdR
Regulator locus tag: BBta_4648
Regulog: NrdR - Rhizobiales
